Organism: Homo sapiens
Cofactors: FAD
EC: 1.5.3.1; 1.5.3.7

Reactions catalysed:
L-Pipecolic acid + Oxygen => (S)-2,3,4,5-Tetrahydropiperidine-2-carboxylate + Hydrogen peroxide

Function:
Metabolizes sarcosine, L-pipecolic acid and L-proline.

Enzyme or complex: Peroxisomal sarcosine oxidase (PIPOX, UniProt Q9P0Z9)